# SMAD3-SMAD4-cJUN complex

Organism: Homo sapiens

## Subunits
Transcription factor AP-1 (JUN, UniProt P05412). Transcription factor that recognizes and binds to the enhancer heptamer motif 5'-TGA[CG]TCA-3'. Promotes activity of NR5A1 when phosphorylated by HIPK3 leading to increased steroidogenic gene expression upon cAMP signaling pathway stimulation. Involved in activated KRAS-mediated transcriptional activation of USP28 in colorectal cancer (CRC) cells (PubMed:24623306). Binds to the USP28 promoter in colorectal cancer (CRC) cells (PubMed:24623306).
Mothers against decapentaplegic homolog 3 (SMAD3, UniProt P84022). Receptor-regulated SMAD (R-SMAD) that is an intracellular signal transducer and transcriptional modulator activated by TGF-beta (transforming growth factor) and activin type 1 receptor kinases. Binds the TRE element in the promoter region of many genes that are regulated by TGF-beta and, on formation of the SMAD3/SMAD4 complex, activates transcription. Also can form a SMAD3/SMAD4/JUN/FOS complex at the AP-1/SMAD site to regulate TGF-beta-mediated transcription. Has an inhibitory effect on wound healing probably by modulating both growth and migration of primary keratinocytes and by altering the TGF-mediated chemotaxis of monocytes. This effect on wound healing appears to be hormone-sensitive. Regulator of chondrogenesis and osteogenesis and inhibits early healing of bone fractures. Positively regulates PDPK1 kinase activity by stimulating its dissociation from the 14-3-3 protein YWHAQ which acts as a negative regulator.
Mothers against decapentaplegic homolog 4 (SMAD4, UniProt Q13485). In muscle physiology, plays a central role in the balance between atrophy and hypertrophy. When recruited by MSTN, promotes atrophy response via phosphorylated SMAD2/4. MSTN decrease causes SMAD4 release and subsequent recruitment by the BMP pathway to promote hypertrophy via phosphorylated SMAD1/5/8. Acts synergistically with SMAD1 and YY1 in bone morphogenetic protein (BMP)-mediated cardiac-specific gene expression. Binds to SMAD binding elements (SBEs) (5'-GTCT/AGAC-3') within BMP response element (BMPRE) of cardiac activating regions (By similarity). Common SMAD (co-SMAD) is the coactivator and mediator of signal transduction by TGF-beta (transforming growth factor). Component of the heterotrimeric SMAD2/SMAD3-SMAD4 complex that forms in the nucleus and is required for the TGF-mediated signaling. Promotes binding of the SMAD2/SMAD4/FAST-1 complex to DNA and provides an activation function required for SMAD1 or SMAD2 to stimulate transcription. Component of the multimeric SMAD3/SMAD4/JUN/FOS complex which forms at the AP1 promoter site; required for synergistic transcriptional activity in response to TGF-beta. May act as a tumor suppressor. Positively regulates PDPK1 kinase activity by stimulating its dissociation from the 14-3-3 protein YWHAQ which acts as a negative regulator.